CFAP53 (coiled-coil domain containing 11)
Signalling relations curated in SPIKE. Organism: Homo sapiens.

Interacts with: TEX11 (IP) [PMID 16189514, 16713569]; CCDC85B (Y2H) [PMID 16189514]